C11orf68
Organism: Homo sapiens

Complexes listed under this subunit:
- C11orf68 x3 [PDB; PDB:2q4k, PDB:1ztp]